MIOS: pathway-derived functional interactions
Reactome functional interaction network. Organism: Homo sapiens.

MIOS inhibits (-) [inhibition, same complex] CASTOR1, CASTOR2, SESN1, SESN2.
MIOS inhibits (-) [inhibition] SAMTOR.
MIOS is functionally linked, without direction, to [activation, inhibition] ATP6V0B, ATP6V0C, ATP6V0D1, ATP6V0D2, ATP6V0E1, ATP6V0E2, ATP6V1A, ATP6V1B1, ATP6V1B2, ATP6V1C1, ATP6V1C2, ATP6V1D, ATP6V1E1, ATP6V1E2, ATP6V1F, ATP6V1G1, ATP6V1G2, ATP6V1G3, ATP6V1H, LAMTOR1, LAMTOR2, LAMTOR3, LAMTOR4, LAMTOR5, MLST8, MTOR, RHEB, RPTOR, RRAGA, RRAGB, RRAGC, RRAGD, TCIRG1.
MIOS is functionally linked, without direction, to [same complex, same reaction] DEPDC5, ITFG2, KICS2, KPTN, NPRL2, NPRL3, SEC13, SEH1L, SZT2, WDR24, WDR59.